# Upregulation
Organism: Homo sapiens
Source: CPAD, effect on pathway

Members (620):
1. ACKR3, ADAM17, ADAMTS6, ADAMTS9, ADGRE5, AGO2, AIM2, AKR1B10, ALK, ANGPTL3, ANO1, ANXA1, ANXA2, APBB1, APC, AQP3, ARF1, ARF6, ARHGEF39, ARL6IP5, ARMCX1, ARMCX3, ARRB1, ARRDC3, ATF3, AURKA, AXL, BAD, BAIAP2L1, BANP, BAP1, BCAT1, BCKDK, BCL10, BCL2, BDKRB1, BDKRB2, BDNF, BHLHE41, BIRC3, BLID, BMAL1, BMI1, BMP2, BMP4, BNIP3, BSG, BTG2, C1GALT1, CA12
2. CAB39, CADM1, CAMP, CASC2, CASP9, CASS4, CAV1, CBX7, CBX8, CCL18, CCL19, CCL20, CCL21, CCL5, CCN1, CCN2, CCNY, CCR4, CCR6, CCR7, CD24, CD274, CD38, CDH17, CDK2, CDK2AP1, CDK8, CDKN1B, CDKN2A, CDX2, CEACAM6, CEBPA, CEBPB, CEMIP, CFLAR, CHSY1, CISD2, CLU, CNDP2, COL11A1, COPS5, CSNK1A1, CUEDC2, CUL4A, CX3CL1, CXCL1, CXCL10, CXCL12, CXCL5, CXCL8
3. CXCR3, CXCR4, CXCR6, CYLD, DACT1, DACT2, DDAH1, DDIAS, DDT, DDX20, DDX5, DEF6, DGKA, DIRAS3, DIXDC1, DKK1, DKK4, DLC1, DLL4, DNAJB6, EAF2, EEF2K, EFEMP1, EFEMP2, EGF, EGFR, EGR1, EIF3D, ELL3, EMILIN2, ENO1, EPB41L1, EPHA1, EPHA2, EPHA3, EPHA4, ERBB2, ERBB3, ERRFI1, ESR2, ETV4, EZH2, F2RL1, FADD, FAM168A, FAM83D, FAM9C, FBXL20, FBXW7, FERMT2
4. FGF16, FGF2, FGFR1, FHIT, FILIP1L, FKBP5, FLI1, FLT1, FMR1, FOSL1, FOXA1, FOXH1, FOXO1, FOXP3, FRAT1, FZD10, FZD2, FZD6, FZD7, G3BP1, GAB1, GAB2, GABARAPL1, GAS1, GAS6, GATA2, GDF15, GDF2, GDF9, GJA1, GKN1, GKN2, GLI1, GOLPH3, GPBAR1, GPC3, GPER1, GPR87, GPSM2, GRN, GSK3B, GSTA4, HELQ, HEPACAM, HES1, HEYL, HGF, HIC1, HIF1A, HK2
5. HMGA1, HMGA2, HMGB1, HMOX1, HNF4A, HNRNPA2B1, HOXA10, HOXB7, HOXB9, HOXC9, HPCAL1, HRH4, HSPA5, HSPB6, HSPB8, HTRA1, ID1, ID2, IDH1, IER2, IFNB1, IFNL2, IGF1, IKZF1, IL13, IL13RA2, IL17A, IL17B, IL17RB, IL18, IL1B, IL25, IL27, IL32, IL33, IL37, IL4, IL5, IL6, IL7, IL7R, ILK, IMP3, ING1, ING5, INPP4B, IQGAP1, ITGAV, ITGB1, ITGB4
6. ITGBL1, IVNS1ABP, JUN, KCTD12, KCTD20, KDM1A, KDR, KIF15, KIF26B, KISS1, KITLG, KLB, KLF10, KLF4, KLF5, KLK5, KRAS, LAMTOR5, LEP, LEPR, LGALS1, LGALS3, LGALS3BP, LGI1, LGR4, LGR5, LHX6, LIF, LIFR, LILRB2, LINC00052, LMNA, LMO2, LOXL1, LOXL2, LOXL4, LRG1, LRIG1, LRRC3B, LRRC4, LUM, LZTS1, MACC1, MAFIP, MAGI1, MAL, MAPK8, MAPRE1, MCAM, MCM7
7. MECP2, MELK, MET, MFHAS1, MIF, MMP7, MSI2, MSLN, MST1, MST1R, MSX1, MT1G, MT1H, MT2A, MTA3, MTDH, MUC1, MUC13, MUC20, MUS81, MYB, MYC, MYCN, MYLK, NANOG, NANOGP8, NDRG2, NELL1, NFATC1, NFKB1, NGB, NGF, NGFR, NHERF1, NKX2-8, NLRC5, NMI, NMU, NNMT, NODAL, NOP14, NOS1AP, NOTCH1, NOX1, NPRL2, NPY1R, NR1H4, NR4A3, NRBP1, NRIP2
8. NRP1, NRSN2, NTN1, NTS, OGFR, OLR1, OPN3, OTX1, P2RX7, P2RY2, PAK4, PANX1, PARD3B, PARK7, PAX3, PBX3, PBXIP1, PCDH10, PCDH20, PCGF2, PDCD4, PDCD5, PDGFD, PDPK1, PDPN, PEBP1, PER2, PHACTR4, PHB1, PHF21B, PIK3C2B, PIK3R3, PIM3, PIN1, PINX1, PIWIL2, PKM, PLAAT3, PLCE1, PLXNA1, PML, PNN, POFUT1, POSTN, POU5F1, PPARG, PPARGC1A, PPME1, PPP2R2C, PRC1
9. PRDM1, PRDX1, PREX2, PRKAB1, PRKAR1A, PRKCA, PRKCD, PRKD1, PRKD2, PRKG1, PRL, PRNP, PROM1, PRPF19, PRRT2, PRRX1, PRSS8, PSPN, PTAFR, PTCH1, PTEN, PTGS2, PTK2, PTK2B, PTP4A1, PTP4A3, PTPN11, PTPN12, PTTG1, PYGO2, RAB14, RAB23, RAB31, RAB5A, RABGEF1, RAC3, RACK1, RAP2B, RASAL1, RASAL2, RASD1, RASSF1, RASSF10, RASSF4, RBP2, RCAN1, RECQL4, REG1A, REG4, RGS17
10. RGS2, RHBDD1, RHEB, RHOA, RHOBTB2, RNF146, RNF181, RNF43, ROBO1, ROR1, ROS1, RPS15A, RPS3, RPS6KA2, RPS6KA6, RPS6KB2, RPSA, RRM2, RRM2B, RSPO2, RUNX3, S100A16, S100A4, S100A7, S100A9, SALL4, SASH1, SCAND3, SCARA5, SCGB3A1, SDHB, SEPTIN7, SERPINA5, SESN2, SET, SFRP1, SFRP2, SFRP5, SH3BP1, SHARPIN, SHH, SIAH1, SIRT3, SIRT6, SIX1, SIX4, SKI, SLC12A4, SLC25A5, SLC34A2
11. SLC39A4, SLC3A2, SLC9A9, SLIT2, SMAD4, SMARCA5, SMARCE1, SNAI1, SNAI2, SNCG, SND1, SOX1, SOX14, SOX17, SOX2, SOX9, SP1, SPAG5, SPAG9, SPHK1, SPINK1, SPOCK1, SPON1, SPOP, SPP1, SPRY2, SQSTM1, SRPX2, ST3GAL6, ST6GAL1, STC1, STK11, STK26, SULF1, SUSD6, SUZ12, SYNJ2BP, TAB3, TACSTD2, TCEAL9, TET1, TFAP2A, TFPI, TFPI2, TGFA, TGFB1, TGM2, THUMPD1, THY1, TIMP2
12. TLE4, TLR2, TLR3, TLR4, TMED10, TMPRSS11E, TNC, TNFAIP8, TNFAIP8L2, TNFRSF12A, TNFRSF1B, TNFSF10, TNFSF11, TNFSF13, TP53, TP53BP1, TP53I3, TPD52, TPX2, TRABD2B, TRAF4, TRIM14, TRIM16, TRIM24, TRIM29, TRIM59, TRPC5, TRPM8, TSPAN8, TSPAN9, TTBK2, TTR, TUFT1, TUG1, TUSC2, TUSC3, TXNDC5, UBD, UBE2C, UCHL1, UHRF1, UNC119, UPK1B, URGCP, USP22, USP7, VEGFA, VGLL4, VWCE, WASL
13. WDFY2, WDR26, WNT10A, WNT10B, WNT2, WNT5A, WNT7A, WRAP53, WT1, WWOX, XRCC5, XRCC6, YAP1, YBX1, YEATS4, YES1, ZBTB7A, ZFP82, ZNF143, ZNF331